Riboflavin biosynthesis in Geobacter sulfurreducens (strain ATCC 51573 / DSM 12127 / PCA)

Class: Cofactor biosynthesis

Sub-pathway: riboflavin from 2-hydroxy-3-oxobutyl phosphate and 5-amino-6-(D-ribitylamino)uracil
Step 1 of 2: 6,7-dimethyl-8-ribityllumazine synthase, gene ribH (GSU1691), UniProt P61723, EC 2.5.1.78
  (2S)-2-hydroxy-3-oxobutyl phosphate + 5-amino-6-(D-ribitylamino)uracil = 6,7-dimethyl-8-(1-D-ribityl)lumazine + phosphate + 2 H2O + H(+) [RHEA:26152]
  Function: Catalyzes the formation of 6,7-dimethyl-8-ribityllumazine by condensation of 5-amino-6-(D-ribitylamino)uracil with 3,4-dihydroxy-2-butanone 4-phosphate. This is the penultimate step in the biosynthesis of riboflavin.
  Evidence for the pathway: by sequence model
